A scenario is the conversion of a defined substrate into a defined product. Each reaction list is pooled over the scenarios named above it and their alternative paths, so a single conversion may use only some of its reactions.

Scenario: Aspartate to Diaminoheptanedioate (4 paths)
  ATP + L-Aspartate <=> ADP + 4-Phospho-L-aspartate (EC 2.7.2.4)
  NADP + Phosphate + L-Aspartate4-semialdehyde <=> NADPH + H+ + 4-Phospho-L-aspartate (EC 1.2.1.11)
  Pyruvate + L-Aspartate4-semialdehyde => 2 H2O + H+ + Dihydrodipicolinate (EC 4.2.1.52)
  NADP + tetrahydrodipicolinate <=> NADPH + H+ + Dihydrodipicolinate (EC 1.3.1.26)
  H2O + N-acetyl-LL-2,6-diaminopimelate <=> Acetate + LL-2,6-Diaminopimelate (EC 3.5.1.47)
  LL-2,6-Diaminopimelate <=> meso-2,6-Diaminopimelate (EC 5.1.1.7)
  H+ + meso-2,6-Diaminopimelate => CO2 + L-Lysine (EC 4.1.1.20)
  H2O + N-Succinyl-L-2,6-diaminopimelate <=> Succinate + LL-2,6-Diaminopimelate (EC 3.5.1.18)
  2-Oxoglutarate + LL-2,6-Diaminopimelate => H2O + L-Glutamate + H+ + tetrahydrodipicolinate (EC 2.6.1.83)
  H2O + Acetyl-CoA + tetrahydrodipicolinate <=> CoA + L-2-Acetamido-6-oxopimelate (EC 2.3.1.89)
  2-Oxoglutarate + N-acetyl-LL-2,6-diaminopimelate <=> L-Glutamate + L-2-Acetamido-6-oxopimelate (EC 2.6.1.-)
  2-Oxoglutarate + N-Succinyl-L-2,6-diaminopimelate <=> L-Glutamate + N-Succinyl-L-2-amino-6-oxopimelate (EC 2.6.1.17)
  H2O + Succinyl-CoA + tetrahydrodipicolinate <=> CoA + N-Succinyl-L-2-amino-6-oxopimelate (EC 2.3.1.117)
  H2O + NADP + meso-2,6-Diaminopimelate <=> NADPH + NH3 + H+ + L-2-Amino-6-oxopimelate (EC 1.4.1.16)
  L-2-Amino-6-oxopimelate => H2O + H+ + tetrahydrodipicolinate (EC 3.5.99.-)

Scenario: Diaminoheptanedioate to Lysine
  ATP + L-Aspartate <=> ADP + 4-Phospho-L-aspartate (EC 2.7.2.4)
  NADP + Phosphate + L-Aspartate4-semialdehyde <=> NADPH + H+ + 4-Phospho-L-aspartate (EC 1.2.1.11)
  Pyruvate + L-Aspartate4-semialdehyde => 2 H2O + H+ + Dihydrodipicolinate (EC 4.2.1.52)
  NADP + tetrahydrodipicolinate <=> NADPH + H+ + Dihydrodipicolinate (EC 1.3.1.26)
  H2O + N-acetyl-LL-2,6-diaminopimelate <=> Acetate + LL-2,6-Diaminopimelate (EC 3.5.1.47)
  LL-2,6-Diaminopimelate <=> meso-2,6-Diaminopimelate (EC 5.1.1.7)
  H+ + meso-2,6-Diaminopimelate => CO2 + L-Lysine (EC 4.1.1.20)
  H2O + N-Succinyl-L-2,6-diaminopimelate <=> Succinate + LL-2,6-Diaminopimelate (EC 3.5.1.18)
  2-Oxoglutarate + LL-2,6-Diaminopimelate => H2O + L-Glutamate + H+ + tetrahydrodipicolinate (EC 2.6.1.83)
  H2O + Acetyl-CoA + tetrahydrodipicolinate <=> CoA + L-2-Acetamido-6-oxopimelate (EC 2.3.1.89)
  2-Oxoglutarate + N-acetyl-LL-2,6-diaminopimelate <=> L-Glutamate + L-2-Acetamido-6-oxopimelate (EC 2.6.1.-)
  2-Oxoglutarate + N-Succinyl-L-2,6-diaminopimelate <=> L-Glutamate + N-Succinyl-L-2-amino-6-oxopimelate (EC 2.6.1.17)
  H2O + Succinyl-CoA + tetrahydrodipicolinate <=> CoA + N-Succinyl-L-2-amino-6-oxopimelate (EC 2.3.1.117)
  H2O + NADP + meso-2,6-Diaminopimelate <=> NADPH + NH3 + H+ + L-2-Amino-6-oxopimelate (EC 1.4.1.16)

The SEED subsystem above is Lysine Biosynthesis DAP Pathway.